Pantothenic Acid
Homo sapiens, Comparative Toxicogenomics Database, MeSH D010205

Pantothenic Acid results in increased expression of mRNA:
- ATOH8, CXCL8, CYP1B1, FAM43A, HMOX1, HSPB7, ID1, ID3, IL6, MARCHF2, MTRES1, MYCN, NHLRC1, NREP, POU3F4, PTPRCAP, RPL13AP3, SLC51B, TMEM18 (PMID 19397697)

Pantothenic Acid results in decreased expression of mRNA:
- FUT7, KRTAP10-3, SOX2, ZNF575 (PMID 19397697)

Pantothenic Acid results in increased expression of protein:
- HMOX1 (PMID 19397697)

Interactions in context:
- [acetyl methyl tetramethyl tetralin co-treated with Biotin co-treated with Pantothenic Acid co-treated with Dexamethasone co-treated with INS1 protein co-treated with 1-Methyl-3-isobutylxanthine co-treated with Thyroxine co-treated with TF protein] results in decreased expression of CIDEA mRNA (PMID 34323617)
- [acetyl methyl tetramethyl tetralin co-treated with Biotin co-treated with Pantothenic Acid co-treated with Dexamethasone co-treated with INS1 protein co-treated with 1-Methyl-3-isobutylxanthine co-treated with Thyroxine co-treated with TF protein] results in increased expression of CIDEC mRNA (PMID 34323617)
- [quinoxyfen co-treated with Biotin co-treated with Pantothenic Acid co-treated with Dexamethasone co-treated with INS1 protein co-treated with 1-Methyl-3-isobutylxanthine co-treated with Thyroxine co-treated with TF protein] results in increased expression of CIDEC mRNA (PMID 34323617)
- [acetyl methyl tetramethyl tetralin co-treated with Biotin co-treated with Pantothenic Acid co-treated with Dexamethasone co-treated with INS1 protein co-treated with 1-Methyl-3-isobutylxanthine co-treated with Thyroxine co-treated with TF protein] results in decreased expression of SDHA protein (PMID 34323617)
- [quinoxyfen co-treated with Biotin co-treated with Pantothenic Acid co-treated with Dexamethasone co-treated with INS1 protein co-treated with 1-Methyl-3-isobutylxanthine co-treated with Thyroxine co-treated with TF protein] results in decreased expression of SDHA protein (PMID 34323617)
- SLC5A6 results in increased transport of Pantothenic Acid (PMID 10329687)
- Sodium affects the reaction [SLC5A6 results in increased transport of Pantothenic Acid] (PMID 10329687)

Effects on cell and tissue processes:
- [Ribavirin affects amino acid metabolic process] which results in decreased abundance of Pantothenic Acid, in Lung, Cell Line, Tumor (PMID 36529159)
- [Ribavirin affects amino acid metabolic process] which results in increased abundance of Pantothenic Acid, in Lung, Cell Line, Tumor (PMID 36529159)
- [sodium arsenite affects amino acid metabolic process] which results in increased abundance of Pantothenic Acid, in Hep G2 Cells (PMID 38734222)
- [acetyl methyl tetramethyl tetralin co-treated with Biotin co-treated with Pantothenic Acid co-treated with Dexamethasone co-treated with INS1 protein co-treated with 1-Methyl-3-isobutylxanthine co-treated with Thyroxine co-treated with TF protein] results in increased cell population proliferation, in Adipocytes, Cells, Cultured (PMID 34323617)
- [acetyl methyl tetramethyl tetralin co-treated with Biotin co-treated with Pantothenic Acid co-treated with Dexamethasone co-treated with INS1 protein co-treated with 1-Methyl-3-isobutylxanthine co-treated with Thyroxine co-treated with TF protein] affects cellular lipid metabolic process, in Adipocytes, Cells, Cultured (PMID 34323617)
- [[acetyl methyl tetramethyl tetralin co-treated with Biotin co-treated with Pantothenic Acid co-treated with Dexamethasone co-treated with INS1 protein co-treated with 1-Methyl-3-isobutylxanthine co-treated with Thyroxine co-treated with TF protein] affects cellular lipid metabolic process] which results in increased abundance of Lipids, in Adipocytes, Cells, Cultured (PMID 34323617)
- [quinoxyfen co-treated with Biotin co-treated with Pantothenic Acid co-treated with Dexamethasone co-treated with INS1 protein co-treated with 1-Methyl-3-isobutylxanthine co-treated with Thyroxine co-treated with TF protein] affects cellular lipid metabolic process, in Adipocytes, Cells, Cultured (PMID 34323617)
- [[quinoxyfen co-treated with Biotin co-treated with Pantothenic Acid co-treated with Dexamethasone co-treated with INS1 protein co-treated with 1-Methyl-3-isobutylxanthine co-treated with Thyroxine co-treated with TF protein] affects cellular lipid metabolic process] which results in increased abundance of Lipids, in Adipocytes, Cells, Cultured (PMID 34323617)
- [Rosiglitazone co-treated with Biotin co-treated with Pantothenic Acid co-treated with Dexamethasone co-treated with INS1 protein co-treated with 1-Methyl-3-isobutylxanthine co-treated with Thyroxine co-treated with TF protein] affects cellular lipid metabolic process, in Adipocytes, Cells, Cultured (PMID 34323617)
- [[Rosiglitazone co-treated with Biotin co-treated with Pantothenic Acid co-treated with Dexamethasone co-treated with INS1 protein co-treated with 1-Methyl-3-isobutylxanthine co-treated with Thyroxine co-treated with TF protein] affects cellular lipid metabolic process] which results in increased abundance of Lipids, in Adipocytes, Cells, Cultured (PMID 34323617)
- [aristolochic acid I affects cellular metabolic process] which results in increased abundance of Pantothenic Acid, in Kidney, Cell Line (PMID 33212167)
- [Pyruvaldehyde affects cellular metabolic process] which results in increased abundance of Pantothenic Acid, in Neural Stem Cells, Cell Line, Tumor (PMID 35985417)
- [Malathion results in increased coenzyme A biosynthetic process] which results in increased chemical synthesis of Pantothenic Acid, in Hep G2 Cells (PMID 30673264)
- [Biotin co-treated with Pantothenic Acid co-treated with Dexamethasone co-treated with INS1 protein co-treated with 1-Methyl-3-isobutylxanthine co-treated with Thyroxine co-treated with TF protein] results in increased fat cell differentiation, in Adipocytes, Cells, Cultured (PMID 34323617)
- [acetyl methyl tetramethyl tetralin co-treated with Biotin co-treated with Pantothenic Acid co-treated with Dexamethasone co-treated with INS1 protein co-treated with 1-Methyl-3-isobutylxanthine co-treated with Thyroxine co-treated with TF protein] affects fatty acid transport, in Adipocytes, Cells, Cultured (PMID 34323617)
- [[acetyl methyl tetramethyl tetralin co-treated with Biotin co-treated with Pantothenic Acid co-treated with Dexamethasone co-treated with INS1 protein co-treated with 1-Methyl-3-isobutylxanthine co-treated with Thyroxine co-treated with TF protein] affects fatty acid transport] which results in decreased import of Fatty Acids, in Adipocytes, Cells, Cultured (PMID 34323617)
- [quinoxyfen co-treated with Biotin co-treated with Pantothenic Acid co-treated with Dexamethasone co-treated with INS1 protein co-treated with 1-Methyl-3-isobutylxanthine co-treated with Thyroxine co-treated with TF protein] affects fatty acid transport, in Adipocytes, Cells, Cultured (PMID 34323617)
- [[quinoxyfen co-treated with Biotin co-treated with Pantothenic Acid co-treated with Dexamethasone co-treated with INS1 protein co-treated with 1-Methyl-3-isobutylxanthine co-treated with Thyroxine co-treated with TF protein] affects fatty acid transport] which results in decreased import of Fatty Acids, in Adipocytes, Cells, Cultured (PMID 34323617)
- [Rosiglitazone co-treated with Biotin co-treated with Pantothenic Acid co-treated with Dexamethasone co-treated with INS1 protein co-treated with 1-Methyl-3-isobutylxanthine co-treated with Thyroxine co-treated with TF protein] affects fatty acid transport, in Adipocytes, Cells, Cultured (PMID 34323617)
- [[Rosiglitazone co-treated with Biotin co-treated with Pantothenic Acid co-treated with Dexamethasone co-treated with INS1 protein co-treated with 1-Methyl-3-isobutylxanthine co-treated with Thyroxine co-treated with TF protein] affects fatty acid transport] which results in increased import of Fatty Acids, in Adipocytes, Cells, Cultured (PMID 34323617)
- [acetyl methyl tetramethyl tetralin co-treated with Biotin co-treated with Pantothenic Acid co-treated with Dexamethasone co-treated with INS1 protein co-treated with 1-Methyl-3-isobutylxanthine co-treated with Thyroxine co-treated with TF protein] results in decreased mitochondrion organization, in Adipocytes, Cells, Cultured (PMID 34323617)
- [[acetyl methyl tetramethyl tetralin co-treated with Biotin co-treated with Pantothenic Acid co-treated with Dexamethasone co-treated with INS1 protein co-treated with 1-Methyl-3-isobutylxanthine co-treated with Thyroxine co-treated with TF protein] results in decreased mitochondrion organization] which results in decreased expression of SDHA protein, in Adipocytes, Cells, Cultured (PMID 34323617)
- [quinoxyfen co-treated with Biotin co-treated with Pantothenic Acid co-treated with Dexamethasone co-treated with INS1 protein co-treated with 1-Methyl-3-isobutylxanthine co-treated with Thyroxine co-treated with TF protein] results in decreased mitochondrion organization, in Adipocytes, Cells, Cultured (PMID 34323617)
- [[quinoxyfen co-treated with Biotin co-treated with Pantothenic Acid co-treated with Dexamethasone co-treated with INS1 protein co-treated with 1-Methyl-3-isobutylxanthine co-treated with Thyroxine co-treated with TF protein] results in decreased mitochondrion organization] which results in decreased expression of SDHA protein, in Adipocytes, Cells, Cultured (PMID 34323617)
- [[Plasticizers co-treated with Cosmetics co-treated with Flame Retardants co-treated with perfluorooctanoic acid co-treated with Phytoestrogens] affects pantothenate metabolic process] which affects the abundance of Pantothenic Acid, in MCF-7 Cells (PMID 33325755)
- [Dexamethasone co-treated with INS protein co-treated with 1-Methyl-3-isobutylxanthine co-treated with Pantothenic Acid co-treated with Biotin] results in increased positive regulation of cell fate commitment, in Adipose Tissue, White, Stromal Cells (PMID 30133442)
- [[Dexamethasone co-treated with INS protein co-treated with 1-Methyl-3-isobutylxanthine co-treated with Pantothenic Acid co-treated with Biotin] results in increased positive regulation of cell fate commitment] which results in increased white fat cell differentiation, in Adipose Tissue, White, Stromal Cells (PMID 30133442)
- [Cantharidin affects regulation of cellular metabolic process] which results in decreased abundance of Pantothenic Acid, in Hepatocytes, Cell Line (PMID 32726682)
- [ochratoxin A affects regulation of cellular metabolic process] which results in decreased abundance of Pantothenic Acid, in Kidney Tubules, Proximal, Cell Line (PMID 30559759)
